Pathway figure: Autophagy pathway and machinery.A
Paper: Autophagy and viral neurovirulence. Anthony Orvedahl, et al. Cell Microbiol. ;10(9):1747-1756. PMC2737270, Fig. 1
Candidate Homo sapiens genes, from OCR of the figure and alias matching: ALG12, ATG10, ALG5, ATG12, ATG7, ATG3

Caption: The autophagy pathway and machinery.A. Schematic illustration of events in autophagosome initiation, formation and maturation. Autophagy functions at basal levels in many cell types, but can be upregulated in response to stresses, such as nutrient deprivation and infection.B. Upstream signalling events converge on a class III PI3-K complex containing Beclin 1, as well as positive (UVRAG, Bif1, Ambra-1) and negative (Bcl-2/XL) regulators of initiation.C. The initiation complex is thought to generate PIP-3, which recruits additional Atg proteins involved in two ubiquitin-like conjugation systems that are required for autophagosome elongation and completion. Autophagosomes then fuse with lysosomes containing hydrolytic enzymes that degrade the contents, which are recycled for use in protein synthesis or energy production.
